Reaction: 5-hydroperoxy-EPA = (5Z,8Z,11Z,14Z,17Z)-eicosapentaenoate + O2
Mass and charge balanced.
Compounds:
- 5-hydroperoxy-EPA (MNXM1368530; biggM:CE6508), C20H29O4, charge -1, SMILES CCC=CCC=CCC=CCC=CC=CC(CCCC(=O)[O-])OO
- (5Z,8Z,11Z,14Z,17Z)-eicosapentaenoate (MNXM727959; chebi:58562), C20H29O2, charge -1, SMILES CC/C=C\C/C=C\C/C=C\C/C=C\C/C=C\CCCC(=O)[O-]
- O2 (MNXM735438; chebi:15379), O2, charge 0, SMILES O=O

The same reaction in each source database:
- BiGG: 5-hydroperoxy-EPA = O2 O2 + Timnodonic acid C20:5, n-3
- VMH: O2 + timnodonic acid C20:5, n-3 => 5-hydroperoxy-EPA

Names: Arachidonate 5-Lipoxygenase; RE3485

Source identifiers: BiGG RE3485C, BiGG RE3485N, VMH RE3485C, VMH RE3485N
MetaNetX MNXR195562
